2',7'-dichlorofluorescein
Homo sapiens, Comparative Toxicogenomics Database, MeSH C037631

Interactions in context:
- celastrol inhibits the reaction [SLCO1B1 protein binds to and results in increased uptake of 2',7'-dichlorofluorescein] (PMID 34958783)
- estrone sulfate affects the reaction [SLCO1B1 protein binds to and results in increased uptake of 2',7'-dichlorofluorescein] (PMID 34958783)
- SLCO1B1 protein binds to and results in increased uptake of 2',7'-dichlorofluorescein (PMID 34958783)
- triptolide affects the reaction [SLCO1B1 protein results in increased uptake of 2',7'-dichlorofluorescein] (PMID 34958783)
- wilforgine inhibits the reaction [SLCO1B1 protein binds to and results in increased uptake of 2',7'-dichlorofluorescein] (PMID 34958783)
- wilforine inhibits the reaction [SLCO1B1 protein binds to and results in increased uptake of 2',7'-dichlorofluorescein] (PMID 34958783)

Effects on cell and tissue processes:
- [Quercetin results in increased cell redox homeostasis] which results in decreased oxidation of 2',7'-dichlorofluorescein, in Hep G2 Cells (PMID 9429083)
